Inner membrane ABC transporter permease protein yejE (yejE, b2179, UniProt P33915)

Organism: Escherichia coli K-12 MG1655
Location: Cell inner membrane; Multi-pass membrane protein
General function: Involved in transporter activity
Specific function: Probably part of a binding-protein-dependent transport system. Probably responsible for the translocation of the substrate across the membrane

Gene Ontology
Component: cell part; membrane
Function: transporter activity
Process: establishment of localization; transport

References
PMID 9278503, PMID 15919996, PMID 16738553, PMID 9097040